Protein complexes predicted from mass spectrometry experiments, hu.MAP 3.0, confidence level 2 of 6 (1 is the highest)
Organism: Homo sapiens

Complex 05548.1: SELENOF, TNFRSF6B
Complex 05549.1: RBM47, PTBP3, FGF8, PRR3, QKI
Complex 05550.1: SLC8A1, FKBP1B, ACVR1, BMPR2, KCNK18, LRRIQ1, TMEM204
Complex 05551.1: IFNA2, IFNA7, ISG15, UBA7
Complex 05552.1: NR2F6, ETFBKMT
Complex 05553.1: FADS1, UQCC1
Complex 05554.1: GJB7, GPRIN1, C1orf21, PAG1, PROCR, EFR3B
Complex 05555.1: CSF3, LGALS3, SLC26A2, PTPRJ, ALCAM, CD276, PTGFRN, LNPEP, SLC12A7
Complex 05556.1: WWP2, CPSF6, FAM168A
Complex 05557.1: SCG5, EFHD1
Complex 05558.1: NIPAL1, TMEM143, CCDC126, TMEM248
Complex 05559.1: ADGRE5, DRAM2, TMPPE, ALG6
Complex 05560.1: PABPC1L, MKRN2, PAIP1
Complex 05561.1: IDO2, ZNF410
Complex 05562.1: KCNJ18, KCNJ5
Complex 05563.1: IFITM3, RTN4
Complex 05564.1: CREB3, CREB3L3, CREB3L4, PDGFC
Complex 05565.1: ZNF74, LTBP4, FBLN5
Complex 05566.1: NPM1, NPM2
Complex 05567.1: DNAJC13, RTN4RL2, ETNPPL, LIPG
Complex 05568.1: EEF1G, EEF1A1, EEF1A2, TTLL12, BRSK2, EEF1AKMT1, ABTB1, PBDC1
Complex 05569.1: SPINT2, SLC35F5, NUS1, ABCA3
Complex 05570.1: GIPC1, NTRK3, SH3BP4
Complex 05571.1: PDCD1, SLC25A28, SMDT1
Complex 05572.1: ST3GAL1, GMPPA, GOLPH3L, GOLPH3, GMPPB
Complex 05573.1: SLC15A1, SMIM20, TAMM41, OPA3
Complex 05574.1: CAMLG, GRAMD4, TBC1D15
Complex 05575.1: RNASEH2A, RNASEH2B, RNASEH2C, CEP164
Complex 05576.1: AP1S2, WDR87
Complex 05577.1: USP7, SCML2
Complex 05578.1: APOL1, KLK10, DYSF, APOC1, CAMP, PADI2
Complex 05579.1: MTA2, ERCC6, CHD3, MTA1, CHD4, HDAC2, ZNF521, MTA3, ZNF219, TRPS1, SALL4
Complex 05580.1: CDH16, FANCB, FANCL
Complex 05581.1: CRTAP, P3H1, VPS37D, P3H2, EDA, TOR4A
Complex 05582.1: GLRB, DNAJA4, TCTN2, POMT2
Complex 05583.1: C2orf72, INPP4B, SLC31A1, TMEM151A, DTWD1, CERK
Complex 05584.1: LGALS8, PODXL, CD63, LGALS3, CD58, SLC26A2, ITGA1, PTPRJ, ALCAM, NECTIN1, SYPL1, CSPG4, KIAA0319L, TRPM4, SLC17A5, PTGFRN, MRC2, SLC12A6, LNPEP, HEG1, SLC12A4, ENPP4
Complex 05585.1: RFX3, INPP5K
Complex 05586.1: HNRNPC, MATR3
Complex 05587.1: MARCHF1, TMEM98
